Reaction: Periplasmic O antigen group O:11 polysaccharide with a very long chain length (100 repeat units) (MNXM1092288) + 99 undecaprenyl diphosphate (MNXM1364680) = 100 Periplasmic O antigen group O:11 repeat unit on undecaprenyl diphosphate carrier (MNXM1094390)
Not balanced or not checked.
Compounds:
- Periplasmic O antigen group O:11 polysaccharide with a very long chain length (100 repeat units) (MNXM1092288; biggM:OA11_VL)
- undecaprenyl diphosphate (MNXM1364680; chebi:53042), C55H92O7P2, charge 0, SMILES CC(C)=CCCC(C)=CCCC(C)=CCCC(C)=CCCC(C)=CCCC(C)=CCCC(C)=CCCC(C)=CCCC(C)=CCCC(C)=CCCC(C)=CCOP(=O)(O)OP(=O)(O)O
- Periplasmic O antigen group O:11 repeat unit on undecaprenyl diphosphate carrier (MNXM1094390; biggM:udcpdglcnac_a1_3_rmn_a1_4_gal_b1_4_man)

The same reaction in each source database:
- BiGG: 99 Undecaprenyl diphosphate + Periplasmic O antigen group O:11 polysaccharide with a very long chain length (100 repeat units) = 100 Periplasmic O antigen group O:11 repeat unit on undecaprenyl diphosphate carrier

Names: O-antigen group O:11 polymerase yielding a very long O antigen chain length (100 repeat units)

Source identifiers: BiGG OA11PVL
MetaNetX MNXR159834
